Disease: Ring chromosome 20 syndrome
KEGG disease H01831
Category: Chromosomal abnormality

Ring chromosome 20 syndrome is a chromosomal disorder that is characterized by mild to moderate intellectual disability and epilepsy, in the absence of significant diagnostic dysmorphic features. In most patients, seizures are drug resistant and characterized by prolonged nonconvulsive status epilepticus (NCSE). Psychomotor development may be normal or mildly delayed until epilepsy onset. The distinctive electroencephalograms (EEG) have been described in the syndrome. They suggest the involvement of the frontal lobes networks in the generation of ictal and interictal activities.

Classification:
Human diseases in ICD-11 classification > 20 Developmental anomalies > Chromosomal anomalies, excluding gene mutations > LD44  Deletions of the autosomes

Cross-references:
ICD-11: LD44.0
MeSH: C535369

References:
Zambrelli E et al. Sleep in ring chromosome 20 syndrome: a peculiar electroencephalographic pattern. Funct Neurol 28:47-53 (2013) doi:10.11138/FNeur/2013.28.1.047
Vaudano AE et al. Epilepsy-related brain networks in ring chromosome 20 syndrome: an EEG-fMRI study. Epilepsia 55:403-13 (2014) doi:10.1111/epi.12539
